a 2-acyl-6-[alpha-D-mannosyl-(1->2)-alpha-D-mannosyl-(1->6)-2-phosphoethanolamine-alpha-D-mannosyl-(1->4)-alpha-D-glucosaminyl]-1-(1-radyl,2-acyl-sn-glycero-3-phospho)-1D-myo-inositol + a 1,2-diacyl-sn-glycero-3-phosphoethanolamine = a 2-acyl-6-[6-phosphoethanolamine-alpha-D-mannosyl-(1->2)-alpha-D-mannosyl-(1->6)-2-phosphoethanolamine-alpha-D-mannosyl-(1->4)-alpha-D-glucosaminyl]-1-(1-radyl,2-acyl-sn-glycero-3-phospho)-1D-myo-inositol + a 1,2-diacyl-sn-glycerol
Rhea reaction RHEA:61012

Left side:
- a 2-acyl-6-[alpha-D-mannosyl-(1->2)-alpha-D-mannosyl-(1->6)-2-phosphoethanolamine-alpha-D-mannosyl-(1->4)-alpha-D-glucosaminyl]-1-(1-radyl,2-acyl-sn-glycero-3-phospho)-1D-myo-inositol [2-acyl-6-[α-D-mannosyl-(1→2)-α-D-mannosyl-(1→6)-2-phosphoethanolamine-α-D-mannosyl-(1→4)-α-D-glucosaminyl]-1-(1-radyl,2-acyl-sn-glycero-3-phospho)-1D-myo-inositol zwitterion]: CHEBI:144035; formula C37H63N2O35P2R3, charge 0; SMILES [1*]OC[C@@H](COP(=O)([O-])O[C@@H]1[C@H](OC([3*])=O)[C@H](O)[C@@H](O)[C@H](O)[C@H]1O[C@H]1O[C@H](CO)[C@@H](O[C@H]2O[C@H](CO[C@H]3O[C@H](CO)[C@@H](O)[C@H](O)[C@@H]3O[C@H]3O[C@H](CO)[C@@H](O)[C@H](O)[C@@H]3O)[C@@H](O)[C@H](O)[C@@H]2OP(=O)([O-])OCC[NH3+])[C@H](O)[C@H]1[NH3+])OC([2*])=O
- a 1,2-diacyl-sn-glycero-3-phosphoethanolamine [1,2-diacyl-sn-glycero-3-phosphoethanolamine zwitterion]: CHEBI:64612; formula C7H12NO8PR2, charge 0; SMILES [1*]C(=O)OC[C@H](COP(=O)([O-])OCC[NH3+])OC([2*])=O
Right side:
- a 2-acyl-6-[6-phosphoethanolamine-alpha-D-mannosyl-(1->2)-alpha-D-mannosyl-(1->6)-2-phosphoethanolamine-alpha-D-mannosyl-(1->4)-alpha-D-glucosaminyl]-1-(1-radyl,2-acyl-sn-glycero-3-phospho)-1D-myo-inositol [2-acyl-6-[6-phosphoethanolamine-α-D-mannosyl-(1→2)-α-D-mannosyl-(1→6)-2-phosphoethanolamine-α-D-mannosyl-(1→4)-α-D-glucosaminyl]-1-(1-radyl,2-acyl-sn-glycero-3-phospho)-1D-myo-inositol zwitterion]: CHEBI:144079; formula C39H69N3O38P3R3, charge 0; SMILES [1*]OC[C@@H](COP(=O)([O-])O[C@@H]1[C@H](OC([3*])=O)[C@H](O)[C@@H](O)[C@H](O)[C@H]1O[C@H]1O[C@H](CO)[C@@H](O[C@H]2O[C@H](CO[C@H]3O[C@H](CO)[C@@H](O)[C@H](O)[C@@H]3O[C@H]3O[C@H](COP(=O)([O-])OCC[NH3+])[C@@H](O)[C@H](O)[C@@H]3O)[C@@H](O)[C@H](O)[C@@H]2OP(=O)([O-])OCC[NH3+])[C@H](O)[C@H]1[NH3+])OC([2*])=O
- a 1,2-diacyl-sn-glycerol [1,2-diacyl-sn-glycerol]: CHEBI:17815; formula C5H6O5R2, charge 0; SMILES [1*]C(=O)OC[C@H](CO)OC([2*])=O
Reaction SMILES (left to right): [1*]OC[C@@H](COP(=O)([O-])O[C@@H]1[C@H](OC([3*])=O)[C@H](O)[C@@H](O)[C@H](O)[C@H]1O[C@H]1O[C@H](CO)[C@@H](O[C@H]2O[C@H](CO[C@H]3O[C@H](CO)[C@@H](O)[C@H](O)[C@@H]3O[C@H]3O[C@H](CO)[C@@H](O)[C@H](O)[C@@H]3O)[C@@H](O)[C@H](O)[C@@H]2OP(=O)([O-])OCC[NH3+])[C@H](O)[C@H]1[NH3+])OC([2*])=O.[1*]C(=O)OC[C@H](COP(=O)([O-])OCC[NH3+])OC([2*])=O>>[1*]OC[C@@H](COP(=O)([O-])O[C@@H]1[C@H](OC([3*])=O)[C@H](O)[C@@H](O)[C@H](O)[C@H]1O[C@H]1O[C@H](CO)[C@@H](O[C@H]2O[C@H](CO[C@H]3O[C@H](CO)[C@@H](O)[C@H](O)[C@@H]3O[C@H]3O[C@H](COP(=O)([O-])OCC[NH3+])[C@@H](O)[C@H](O)[C@@H]3O)[C@@H](O)[C@H](O)[C@@H]2OP(=O)([O-])OCC[NH3+])[C@H](O)[C@H]1[NH3+])OC([2*])=O.[1*]C(=O)OC[C@H](CO)OC([2*])=O
Status: preliminary, chemically balanced.
Comment: Indirect evidence by complementation studies

Enzymes curated in Swiss-Prot (2 proteins, 2 organisms):
- Homo sapiens (Human): PIGO, GPI ethanolamine phosphate transferase 3, catalytic subunit (Q8TEQ8; physiological direction left-to-right; curator inference; PMID:24049131, PMID:24417746, PMID:28337824)
- Mus musculus (Mouse): Pigo, GPI ethanolamine phosphate transferase 3, catalytic subunit (Q9JJI6; physiological direction left-to-right; curator inference; PMID:10781593)

Literature: PMID:10781593, PMID:1380957
